OR9Q1 (olfactory receptor, family 9, subfamily Q, member 1)
Signalling relations curated in SPIKE. Organism: Homo sapiens.

- Member of: Olfactory receptors-F9 (family)